Organism: Homo sapiens
Source: PhosphoSitePlus regulatory sites

Modified sites with a known effect (2):
- S10 phosphorylation: GSFDRKLsSILTDIS | function: protein stabilization; molecular association, regulation | process: cell differentiation, induced; transcription, induced | other binding: DNA (induced) | PMID 24924519
- K112 sumoylation: AQDPVSVkEEPEAEV | process: transcription, induced | PMID 21268066

Protein: DLX3 (distal-less homeobox 3)
Protein type: DNA-binding; Transcription factor
UniProt: O60479
